Some possible signaling pathways activated by SF-CSNPs which may regulate metabolism of proliferating cells through Ubiquitin C (UBC)
Activation of the Ubiquitin Proteasome Pathway by Silk Fibroin Modified Chitosan Nanoparticles in Hepatic Cancer Cells. Ming-Hui Yang, et al. Int J Mol Sci. 2015 Jan;16(1):1657-1676. PMC4307326, F5

Schematic representation of some possible signaling pathways activated by SF-CSNPs which may regulate metabolism of proliferating cells through Ubiquitin C (UBC).

Possible Homo sapiens genes, matched automatically to the figure's text: EGFR, CD40, TRAF3, RIPK1, TAB2, MDM2, AKT1, MTOR, EIF4E
